Reaction: 1,2-Diacyl-sn-glycerol(18:2(9Z,12Z)/20:5(5Z,8Z,11Z,14Z,17Z)) + Phosphatidylethanolamine(18:1(9Z)/18:3(6Z,9Z,12Z)) = Triacylglycerol (18:2(9Z,12Z)/20:5(5Z,8Z,11Z,14Z,17Z)/18:3(6Z,9Z,12Z)) + 1-Oleoylglycerophosphoethanolamine (Delta 9)
Not balanced or not checked.
Compounds:
- 1,2-Diacyl-sn-glycerol(18:2(9Z,12Z)/20:5(5Z,8Z,11Z,14Z,17Z)) (MNXM1091559; biggM:12dgr182n6205n3)
- Phosphatidylethanolamine(18:1(9Z)/18:3(6Z,9Z,12Z)) (MNXM1093881; biggM:pe1819Z183n6)
- Triacylglycerol (18:2(9Z,12Z)/20:5(5Z,8Z,11Z,14Z,17Z)/18:3(6Z,9Z,12Z)) (MNXM1094224; biggM:tag182n6205n3183n6)
- 1-Oleoylglycerophosphoethanolamine (Delta 9) (MNXM9584; biggM:peole_hs), C23H46NO7P, charge 0, SMILES CCCCCCCC/C=C/CCCCCCCC(=O)OCC(O)COP(=O)(O)OCCN

The same reaction in each source database:
- BiGG: 1-Acyl-sn-glycero-3-phosphoethanolamine (n-C18:1) + Triacylglycerol (18:2(9Z,12Z)/20:5(5Z,8Z,11Z,14Z,17Z)/18:3(6Z,9Z,12Z)) = 1,2-Diacyl-sn-glycerol(18:2(9Z,12Z)/20:5(5Z,8Z,11Z,14Z,17Z)) + Phosphatidylethanolamine(18:1(9Z)/18:3(6Z,9Z,12Z))

Names: Phospholipid: diacylglycerol acyltransferase (18:2(9Z,12Z)/20:5(5Z,8Z,11Z,14Z,17Z)/18:3(6Z,9Z,12Z))

Source identifiers: BiGG PLDAGAT_LNA_EPA_GLNA_PE_14_c
MetaNetX MNXR161544
